Regulon: SAH_riboswitch regulon
Species: Laribacter hongkongensis HLHK9
Database: RegPrecise 3
Biological process: Methionine metabolism
Effector: S-adenosylhomocysteine
Regulator family: RF01057
Regulog: SAH_riboswitch - Various betaproteobacteria
Regulator type: RNA regulatory element
Size: 1 genes in 1 operons
Method: comparative genomics reconstruction; positions are relative to the first gene's start codon

Regulated operons:
Operon ahcY
  Element: GCCGAGGGGCGCTGC... at -134 (score 54.2)
  ahcY (LHK_00674): Adenosylhomocysteinase (EC 3.3.1.1)
